CXCR2 (Homo sapiens): relations recorded in Comparative Toxicogenomics Database
This database curates links between chemicals and genes. Its gene-to-gene pairs are inferred by rule, often only because both genes are linked to the same chemical, so the cited papers may not show a direct effect.

CXCR2 catalyses a step that precedes the step catalysed by PTH [PMID 15891005, 25833952]; VDR [PMID 15883634, 16048257, 25833952].
CXCR2 changes the state of ALG2 [PMID 11298490, 18997320, 25833952]; ALOX5 [PMID 7577949, 11298490, 25833952]; ALPP [PMID 11298490, 16815919, 25833952]; ANXA5 [PMID 11298490, 11578147, 16076491, 25833952]; AOC1 [PMID 11298490, 12072962, 25833952]; BID [PMID 11298490, 19284563, 25833952]; CALM1 [PMID 11298490, 15381065, 15628869, 25833952]; CAPN1 [PMID 11298490, 25833952, 31398423]; CASR [PMID 11298490, 25833952]; CDK5R1 [PMID 11298490, 18242949, 25833952]; CP [PMID 11298490, 17242517, 25833952]; F8 [PMID 11298490, 11513607, 25833952]; GABBR1 [PMID 11298490, 15627515, 25833952]; GABBR2 [PMID 11298490, 15627515, 25833952]; GAST [PMID 9277405, 11298490, 25833952]; IL1B [PMID 11298490, 21320518, 25833952]; IL2 [PMID 11298490, 21320518, 25833952]; ITGB1BP2 [PMID 11298490, 23184943, 25833952]; ITIH1 [PMID 11298490, 16768462, 25833952]; ITIH2 [PMID 11298490, 16768462, 25833952]; MARCO [PMID 11298490, 18836211, 25833952]; MGP [PMID 11298490, 18369157, 25833952]; MMP2 [PMID 11298490, 22314268, 25833952]; MMP9 [PMID 11298490, 22314268, 25833952]; OCLN [PMID 11054866, 11298490, 25833952].
CXCR2 changes the state of PCDH19 [PMID 11298490, 18469813, 25833952]; PRL [PMID 6197504, 11298490, 25833952]; PRLR [PMID 6197504, 11298490, 25833952]; PTK2 [PMID 10640419, 11054866, 11298490, 25833952, 29803841]; RYR1 [PMID 11298490, 15381065, 15628869, 25833952]; S100A13 [PMID 11298490, 16766622, 25833952]; S100A2 [PMID 11298490, 17239974, 25833952]; S100A8 [PMID 11298490, 17050004, 25833952]; S100A9 [PMID 11298490, 17050004, 25833952]; SOD1 [PMID 11298490, 25833952]; SUGT1 [PMID 11298490, 23184943, 25833952]; TJP1 [PMID 11054866, 11298490, 25833952]; TNFAIP6 [PMID 11298490, 16768462, 25833952]; TNNC1 [PMID 11298490, 18212018, 25833952]; UMOD [PMID 11298490, 25833952, 35263610]; WNT5A [PMID 11298490, 24658506, 25833952].
CXCR2 controls production of Ca ++ [PMID 11298490].
CXCR2 has its expression controlled by CXCL8; NOG [PMID 27188386]; TGFB1 [PMID 30165855]; TNF.
CXCR2 is affected by 1-nitropyrene [PMID 19428942]; 17beta-estradiol [PMID 19401270, 30165855]; 2-naphthylamine [PMID 18247414]; Arsenic Trioxide [PMID 15761015]; CGP 52608 [PMID 28238834]; N(alpha)-methyl-L-tryptophan [PMID 31054353]; Nicotinamide N-oxide; Nicotine [PMID 18247414, 20457658]; S-(1,2-dichlorovinyl)-L-cysteine [PMID 35811015]; SB 203580 [PMID 10950785]; aflatoxin B1 [PMID 18316174, 21632981, 22100608, 30157460]; all-trans-retinoic acid [PMID 33167477]; atrazine [PMID 18585445]; benzo[a]pyrene [PMID 18247414, 21632981, 27901495, 32234424]; cannabinoid [PMID 31250491]; cisplatin [PMID 27392435]; curcumin [PMID 12216086]; cytochalasin D [PMID 11145710]; dichloroacetic acid [PMID 20426967]; doramapimod [PMID 14997032]; dorsomorphin [PMID 27188386]; ethyl methanesulfonate [PMID 23649840]; formaldehyde [PMID 23649840]; ionophore [PMID 15265017]; iron(2+) sulfate (anhydrous) [PMID 19428942].
CXCR2 is affected by lipoarabinomannan [PMID 10950785]; lipopolysaccharide [PMID 10950785, 11531949, 14997032, 26111115, 35811015]; lipoteichoic acid [PMID 10950785]; methotrexate [PMID 17400583]; methyl methanesulfonate [PMID 23649840]; methylarsonous acid [PMID 22015448]; nickel atom [PMID 23195993, 25583101]; oleandrin [PMID 24172227]; ozone [PMID 35430440]; p-chloromercuribenzoic acid [PMID 26272509, 27188386]; pentachlorophenol [PMID 35550411]; phorbol 13-acetate 12-myristate [PMID 15265017]; prednisolone [PMID 15804745]; quinoxaline derivative; reparixin; silicon dioxide [PMID 19428942]; sodium arsenite [PMID 28589171, 34032870]; thalidomide [PMID 16344495]; triclosan [PMID 30510588]; wortmannin [PMID 12975484].
CXCR2 is in a complex with CXCL1; CXCL2; CXCL5; CXCL8 [PMID 14734786, 15561601]; RORA.